Operon: dgcZ
Species: Escherichia coli K-12 MG1655
Database: RegulonDB 14.5
Location: 1622960-1623850, reverse strand
Promoter sequences: the transcription start is the capital letter

Genes in order:
1. dgcZ (b1535): diguanylate cyclase DgcZ

Transcription units:
- dgcZ, from promoter dgcZp (sigma70), start -29 from dgcZ, sequence aacttcggatttctatgaaaatattgacgtaattttgcttttctctcgttagaatagcgcGcacaaggaactgtgaaaaag; activated by CysB-O-acetyl-L-serine, CpxR-phosphorylated; repressed by carbon storage regulator CsrA. Weak evidence, PMID 18713317, 19332833, 23421615.
